Ortholog: type VI secretion system protein ImpB
KEGG ortholog K11901
Symbol: impB

Pathways
  Biofilm formation - Pseudomonas aeruginosa (map02025)

Functional classification
  KEGG Orthology (KO) > Brite Hierarchies > Protein families: signaling and cellular processes > Secretion system
  Secretion system > Type VI secretion system > Imp/Vas secretion system core components

Genes in model organisms
  Pseudomonas aeruginosa PAO1: PA0083, PA1657, PA2365

Cross-references
  COG: COG3516
  TC: 3.A.23.1

References
  Filloux A et al. The bacterial type VI secretion machine: yet another player for protein transport across membranes. Microbiology 154:1570-83 (2008) doi:10.1099/mic.0.2008/016840-0
  Coulthurst SJ. The Type VI secretion system - a widespread and versatile cell targeting system. Res Microbiol 164:640-54 (2013) doi:10.1016/j.resmic.2013.03.017
